Benomyl
Mus musculus, Comparative Toxicogenomics Database, MeSH D001542

Benomyl metabolite results in decreased activity of protein:
- Aldh2 (PMID 10513990)

Benomyl results in decreased activity of protein:
- Aldh2 (PMID 9585485)

Interactions in context:
- Benomyl inhibits the reaction [Lipopolysaccharides results in increased expression of IFNB1 mRNA] (PMID 18177342)
- Benomyl inhibits the reaction [Lipopolysaccharides results in increased activity of NFKB1 protein] (PMID 17015962)
